Phenyllactate metabolism pathway
Comparative metabolomics combined with genome sequencing provides insights into novel wolfberry-specific metabolites and their formation mechanisms. Qiyuan Long, et al. Front Plant Sci. 2024;15(NA). PMC11082402, F6

Phenyllactate metabolism pathway. The heatmap shows the accumulation of metabolites and the copy number of genes among the seven species. Left corner there is a scale bar. The circles represent the accumulation levels of metabolites, and the data are represented by the average values of three biological replicates and normalized with z score standardization. Shades from blue to red represent increasing metabolite levels. The rectangular heatmap represents the copy numbers of genes, with green representing a high copy number and white representing a low copy number. The rectangular box indicates the key enzyme, and the abbreviations are as follows: GOT2, aspartate aminotransferase, mitochondrial; TAT, tyrosine aminotransferase; hisC, histidinol-phosphate aminotransferase; tyrB, aromatic-amino-acid transaminase; ARO9, aromatic amino acid aminotransferase II; fldH, aromatic 2-oxoacid reductase; HPPR, hydroxyphenyl-pyruvate reductase; fldA, cinnamoyl-CoA:phenyllactate CoA-transferase; UGT1, phenyllactate UDP-glycosyltransferase. Wo, M, R, Wh, S, G and T represent wolfberry, maize, rice, wheat, soybean, grape and tomato, respectively
